copper(II) nitrate
Homo sapiens, Comparative Toxicogenomics Database, MeSH C516433

Copper(II) nitrate results in decreased secretion of protein:
- IL2 (PMID 27714827)

Interactions in context:
- [copper(II) nitrate binds to 1,10-phenanthroline binds to Quinolones] which results in increased activity of AHR protein (PMID 27180721)
- [copper(II) nitrate binds to 5-methyl-1,10-phenanthroline binds to Quinolones] which results in increased activity of AHR protein (PMID 27180721)
- Resveratrol inhibits the reaction [[copper(II) nitrate binds to 1,10-phenanthroline binds to Quinolones] which results in increased activity of AHR protein] (PMID 27180721)
- Resveratrol inhibits the reaction [[copper(II) nitrate binds to 5-methyl-1,10-phenanthroline binds to Quinolones] which results in increased activity of AHR protein] (PMID 27180721)
- [copper(II) nitrate binds to 1,10-phenanthroline binds to Quinolones] which results in increased expression of CYP1A1 mRNA (PMID 27180721)
- [copper(II) nitrate binds to 5-methyl-1,10-phenanthroline binds to Quinolones] which results in increased expression of CYP1A1 mRNA (PMID 27180721)
- [copper(II) nitrate binds to bathophenanthroline binds to Quinolones] which results in increased expression of CYP1A1 mRNA (PMID 27180721)

Effects on cell and tissue processes:
- copper(II) nitrate results in increased apoptotic process, in T-Lymphocytes (PMID 27714827)
- copper(II) nitrate results in decreased cell population proliferation, in T-Lymphocytes (PMID 27714827)
